Relations of Homo sapiens KCNA2 in Comparative Toxicogenomics Database, through Pathway Commons
This database curates links between chemicals and genes. Its gene-to-gene pairs are inferred by rule, often only because both genes are linked to the same chemical, so the cited papers may not show a direct effect.

KCNA2 has its expression controlled by NOG [PMID 27188386].
KCNA2 is affected by 2-palmitoylglycerol [PMID 37199045]; CGP 52608 [PMID 28238834]; Delta(9)-tetrahydrocannabinol [PMID 29691375]; aflatoxin B1 [PMID 27153756, 30157460]; all-trans-retinoic acid [PMID 23724009]; benzo[a]pyrene [PMID 27901495]; benzo[e]pyrene [PMID 30157460]; bisphenol A [PMID 33476716]; diazinon [PMID 22964155]; disodium selenite [PMID 18175754]; dorsomorphin [PMID 27188386]; methapyrilene [PMID 30157460]; nickel atom [PMID 24768652, 25583101]; sodium arsenite [PMID 28589171]; trichostatin A [PMID 24935251, 26272509, 27188386]; valproic acid [PMID 26272509, 27188386].
KCNA2 is in a complex with RORA.